Pathway figure: Major steps of Gln metabolism and transport in the CNS which may contribute to, or modulate, Gln-mediated ammonia toxicity
Paper: GLUTAMINE AS A MEDIATOR OF AMMONIA NEUROTOXICITY: A CRITICAL APPRAISAL. Jan Albrecht, et al. Biochem Pharmacol. ;80(9):1303-1308. PMC4714775, Fig. 1

Caption: Major steps of Gln metabolism and transport in the CNS which may contribute to, or modulate, Gln-mediated ammonia toxicity. Ammonia (NH4+) is incorporated (“detoxified”) into glutamine (Gln) in astrocytes (and perhaps microglia) by the amidation of glutamate (Glu) to glutamine (Gln), a process catalyzed by glutamine synthase (GS). Gln accumulated in astrocytes i) crosses the mitochondrial membrane and is hydrolyzed by phosphate-activated glutaminase (PAG) to glutamate (Glu) and NH4+, and ii) exits astrocytes preferably by the system N (the SNAT3 transporter) which is controlled by extracellular Glu, and partly by system L in exchange for large neutral amino acids (NAA). The Gln that leaves astrocytes enters neurons mainly via system A to be converted to the amino acid neurotransmitters Glu and GABA, and possibly by system y+L (the y+LAT2 transporter) in exchange of Arg, which serves the purpose of modulating the availability of Arg for NO synthesis and thus may influence the rate of the NO/cGMP pathway. A portion of Gln derived from astrocytes leaves the CNS via the L and N systems that are localized in capillary endothelial cells that forms the blood-brain barrier, some of the Gln may enter the microglial cells and modulate their function.
